Nogales2020 - Genome-scale metabolic network of Pseudomonas putida (iJN1462) (BioModels BIOMD0000001093): Reactions with no subsystem (part 3 of 7)
Organism: Pseudomonas putida
1055 reactions and 483 genes.

298. 3 hydroxyacyl Coa dehydratase   3R  3 hydroxy  5Z  tetradecenyl CoA
   3 hydroxy 5Z tetradecenyl CoA <=> H2O + Trans cis tetradeca 2 5 dienoyl CoA  (cytosol)
   Genes: PP_4817

299. 3 hydroxyacyl CoA dehydratase  3 hydroxy  5Z  tetradecenyl CoA
   3-hydroxy-(5Z)-dodecenoyl-CoA <=> H2O + Trans cis tetradeca 2 5 dienoyl CoA  (cytosol)
   Genes: fadB [PP_2136] or PP_2217

300. Acyl CoA dehydrogenase  cis tetradec 5 enoyl CoA
   FAD + Cis tetradec 5 enoyl CoATetradecenoyl CoA n C141d5CoA <=> FADH2 + Trans cis tetradeca 2 5 dienoyl CoA  (cytosol)
   Genes: fadE [PP_1893]

301. R hydroxy acyl CoA thioesterase  C141
   3 hydroxy 5Z tetradecenyl CoA + H2O => 3 hydroxy 5Z tetradecenic acid + CoA + H+  (cytosol)
   Genes: tesB [PP_4762]

302. R  Hydroxyacyl CoANADP oxidoreductase
   3 oxo 5Z tetradecenyl CoA + H+ + NADPH <=> 3 hydroxy 5Z tetradecenyl CoA + NADP+  (cytosol)
   Genes: fabG [PP_1914]

303. R 3 Hydroxyacid Acyl CoA Synthetase  C141
   3 hydroxy cis myristol 7 en + ATP + CoA => (R)-3-hydroxy-cis-myristol-7-eoyl-CoA + AMP + Diphosphate  (cytosol)
   Genes: (fadD-I [PP_4549] or fadD-II [PP_4550]) or PP_0763

304. 3 hydroxyacyl Coa dehydratase   3R  3 hydroxy  7Z  tetradecenyl CoA
   (R)-3-hydroxy-cis-myristol-7-eoyl-CoA <=> H2O + Trans cis tetradeca 2 7 dienoyl CoA  (cytosol)
   Genes: PP_4817

305. 3 hydroxyacyl CoA dehydratase  3 hydroxy  7Z  tetradecenyl CoA
   S 3 hydroxy 7Z tetradecenyl CoA <=> H2O + Trans cis tetradeca 2 7 dienoyl CoA  (cytosol)
   Genes: fadB [PP_2136] or PP_2217

306. Acyl CoA dehydrogenase  cis tetradec 7 enoyl CoA
   FAD + Tetradecenoyl-CoA (n-C14:1CoA) <=> FADH2 + Trans cis tetradeca 2 7 dienoyl CoA  (cytosol)
   Genes: fadE [PP_1893]

307. R hydroxy acyl CoA thioesterase  C141
   (R)-3-hydroxy-cis-myristol-7-eoyl-CoA + H2O => 3 hydroxy cis myristol 7 en + CoA + H+  (cytosol)
   Genes: tesB [PP_4762]

308. R  Hydroxyacyl CoANADP oxidoreductase
   3 oxo 7Z tetradecenyl CoA + H+ + NADPH <=> (R)-3-hydroxy-cis-myristol-7-eoyl-CoA + NADP+  (cytosol)
   Genes: fabG [PP_1914]

309. R 3 Hydroxyacid Acyl CoA Synthetase  C140
   3 Hydroxytetradecanoic acid + ATP + CoA => (R)-3-hydroxytetradecanoyl-coa + AMP + Diphosphate  (cytosol)
   Genes: (fadD-I [PP_4549] or fadD-II [PP_4550]) or PP_0763

310. 3 hydroxyacyl Coa dehydratase   3R  3 hydroxytetradecanoyl CoA
   (R)-3-hydroxytetradecanoyl-coa <=> H2O + Trans-Tetradec-2-enoyl-CoA  (cytosol)
   Genes: PP_4817

311. Cis trans enoyl CoA isomerase  cis tetradec 2 enoyl CoA
   Cis tetradec 2 enoyl CoATetradecenoyl CoA n C141 2Z CoA <=> Trans-Tetradec-2-enoyl-CoA  (cytosol)

312. R hydroxy acyl CoA thioesterase  C140
   (R)-3-hydroxytetradecanoyl-coa + H2O => 3 Hydroxytetradecanoic acid + CoA + H+  (cytosol)
   Genes: tesB [PP_4762]

313. 3R  3 Hydroxyacyl CoANADP oxidoreductase, EC 1.1.1.36
   3-Oxotetradecanoyl-CoA + H+ + NADPH <=> (R)-3-hydroxytetradecanoyl-coa + NADP+  (cytosol)
   Genes: fabG [PP_1914]

314. R 3 Hydroxyacid Acyl CoA Synthetase  C121d6
   3 Hydroxydodecanoic 6 en acid + ATP + CoA => 3 hydroxy 6Z dodedecenyl CoA + AMP + Diphosphate  (cytosol)
   Genes: (fadD-I [PP_4549] or fadD-II [PP_4550]) or PP_0763

315. 3 hydroxyacyl Coa dehydratase   R  3 hydroxy  6Z  dodedecenyl CoA
   3 hydroxy 6Z dodedecenyl CoA <=> Trans cis dodedec 2 6 dienoyl CoA + H2O  (cytosol)
   Genes: PP_4817

316. 3 hydroxyacyl CoA dehydratase  3 hydroxy  6Z  dodedecenyl CoA
   S 3 hydroxy 6Z dodedecenyl CoA <=> Trans cis dodedec 2 6 dienoyl CoA + H2O  (cytosol)
   Genes: fadB [PP_2136] or PP_2217

317. R hydroxy acyl CoA thioesterase  C121d6
   3 hydroxy 6Z dodedecenyl CoA + H2O => 3 Hydroxydodecanoic 6 en acid + CoA + H+  (cytosol)
   Genes: tesB [PP_4762]

318. R  Hydroxyacyl CoANADP oxidoreductase
   3 oxo 6Z dodedecenyl CoA + H+ + NADPH <=> 3 hydroxy 6Z dodedecenyl CoA + NADP+  (cytosol)
   Genes: fabG [PP_1914]

319. R 3 Hydroxyacid Acyl CoA Synthetase  C121
   3 Hydroxydodecanoic 5 en acid + ATP + CoA => (R)-Hydroxydodecanoyl-5-en-CoA + AMP + Diphosphate  (cytosol)
   Genes: (fadD-I [PP_4549] or fadD-II [PP_4550]) or PP_0763

320. 3 hydroxyacyl Coa dehydratase   3R  3 hydroxy  5Z  dodedecenyl CoA
   (R)-Hydroxydodecanoyl-5-en-CoA <=> Trans cis dodedeca 2 5 dienoyl CoA + H2O  (cytosol)
   Genes: PP_4817

321. 3 hydroxyacyl CoA dehydratase  3 hydroxy  5Z  dodedecenyl CoA
   S 3 hydroxy 5Z dodedecenyl CoA <=> Trans cis dodedeca 2 5 dienoyl CoA + H2O  (cytosol)
   Genes: fadB [PP_2136] or PP_2217

322. Acyl CoA dehydrogenase  cis dodedec 5 enoyl CoA  C121d5
   Cis dodedec 5 enoyl CoA + FAD <=> Trans cis dodedeca 2 5 dienoyl CoA + FADH2  (cytosol)
   Genes: fadE [PP_1893]

323. R hydroxy acyl CoA thioesterase  C121
   (R)-Hydroxydodecanoyl-5-en-CoA + H2O => 3 Hydroxydodecanoic 5 en acid + CoA + H+  (cytosol)
   Genes: tesB [PP_4762]

324. R  Hydroxyacyl CoANADP oxidoreductase
   3 oxo 5Z dodedecenyl CoA + H+ + NADPH <=> (R)-Hydroxydodecanoyl-5-en-CoA + NADP+  (cytosol)
   Genes: fabG [PP_1914]

325. R 3 Hydroxyacid Acyl CoA Synthetase  C120
   3 Hydroxydodecanoic acid + ATP + CoA => (R)-3-Hydroxydodecanoyl-CoA + AMP + Diphosphate  (cytosol)
   Genes: (fadD-I [PP_4549] or fadD-II [PP_4550]) or PP_0763

326. 3 hydroxyacyl Coa dehydratase   3R  3 hydroxydodecanoyl CoA
   (R)-3-Hydroxydodecanoyl-CoA <=> Trans-Dodec-2-enoyl-CoA + H2O  (cytosol)
   Genes: PP_4817

327. R hydroxy acyl CoA thioesterase  C120
   (R)-3-Hydroxydodecanoyl-CoA + H2O => 3 Hydroxydodecanoic acid + CoA + H+  (cytosol)
   Genes: tesB [PP_4762]

328. R  Hydroxyacyl CoANADP oxidoreductase
   3-Oxododecanoyl-CoA + H+ + NADPH <=> (R)-3-Hydroxydodecanoyl-CoA + NADP+  (cytosol)
   Genes: fabG [PP_1914]

329. R 3 Hydroxyacid Acyl CoA Synthetase  C101
   3 Hydroxy 4Z decenic acid + ATP + CoA => 3 Hydroxy 4Z decenoyl CoA + AMP + Diphosphate  (cytosol)
   Genes: (fadD-I [PP_4549] or fadD-II [PP_4550]) or PP_0763

330. 3 hydroxyacyl Coa dehydratase   R  3 hydroxy  4Z  decenyl CoA
   3 Hydroxy 4Z decenoyl CoA <=> 2 trans 4 cis decadienoyl CoA + H2O  (cytosol)
   Genes: PP_4817

331. 2 4 dienoyl CoA reductase
   2 trans 4 cis decadienoyl CoA + H+ + NADPH => Trans-Dec-2-enoyl-CoA + NADP+  (cytosol)
   Genes: fadH [PP_2008]

332. Acyl-CoA dehydrogenase (decanoyl-CoA), EC 1.3.99.3
   Decanoyl-CoA (n-C10:0CoA) + FAD <=> Trans-Dec-2-enoyl-CoA + FADH2  (cytosol)
   Genes: fadE [PP_1893] or PP_2048 or PP_2039 or PP_2437

333. 3 hydroxyacyl Coa dehydratase   3R  3 hydroxydecanoyl CoA
   (R)-Hydroxydecanoyl-CoA <=> Trans-Dec-2-enoyl-CoA + H2O  (cytosol)
   Genes: PP_4817

334. Acyl CoA dehydrogenase  4 cis decenoyl CoA
   4 cis decenoyl CoA + FAD <=> 2 trans 4 cis decadienoyl CoA + FADH2  (cytosol)
   Genes: fadE [PP_1893]

335. 3 hydroxyacyl CoA dehydratase  3 hydroxy  4Z  decenyl CoA
   3 Hydroxy 4Z decenoyl CoA <=> 2 trans 4 cis decadienoyl CoA + H2O  (cytosol)
   Genes: fadB [PP_2136] or PP_2217

336. R hydroxy phenyl acyl CoA thioesterase  C101
   3 Hydroxy 4Z decenoyl CoA + H2O => 3 Hydroxy 4Z decenic acid + CoA + H+  (cytosol)
   Genes: tesB [PP_4762]

337. 3R  3 Hydroxyacyl CoANADP oxidoreductase
   3 oxo 4Z decenoyl CoA + H+ + NADPH <=> 3 Hydroxy 4Z decenoyl CoA + NADP+  (cytosol)
   Genes: fabG [PP_1914]

338. R 3 Hydroxyacid Acyl CoA Synthetase  C100
   3 hydroxydecanoic acid + ATP + CoA => (R)-Hydroxydecanoyl-CoA + AMP + Diphosphate  (cytosol)
   Genes: (fadD-I [PP_4549] or fadD-II [PP_4550]) or PP_0763

339. R hydroxy acyl CoA thioesterase  C100
   (R)-Hydroxydecanoyl-CoA + H2O => 3 hydroxydecanoic acid + CoA + H+  (cytosol)
   Genes: tesB [PP_4762]

340. 3R  3 Hydroxyacyl CoANADP oxidoreductase, EC 1.1.1.36
   3-Oxodecanoyl-CoA + H+ + NADPH <=> (R)-Hydroxydecanoyl-CoA + NADP+  (cytosol)
   Genes: fabG [PP_1914]

341. R 3 Hydroxyacid Acyl CoA Synthetase  C80
   3 hydroxyoctanoic acid + ATP + CoA => (R)-Hydroxyoctanoyl-CoA + AMP + Diphosphate  (cytosol)
   Genes: (fadD-I [PP_4549] or fadD-II [PP_4550]) or PP_0763

342. 3 hydroxyacyl Coa dehydratase   3R  3 hydroxyoctanoyl CoA
   (R)-Hydroxyoctanoyl-CoA <=> H2O + Trans-Oct-2-enoyl-CoA  (cytosol)
   Genes: PP_4552 or PP_4817

343. R hydroxy acyl CoA thioesterase  C80
   (R)-Hydroxyoctanoyl-CoA + H2O => 3 hydroxyoctanoic acid + CoA + H+  (cytosol)
   Genes: tesB [PP_4762]

344. 3R  3 Hydroxyacyl CoANADP oxidoreductase, EC 1.1.1.36
   3-Oxooctanoyl-CoA + H+ + NADPH <=> (R)-Hydroxyoctanoyl-CoA + NADP+  (cytosol)
   Genes: fabG [PP_1914]

345. Aconitate isomerase (spontaneous), EC 5.3.3.7
   Trans-Aconitate <=> Cis-Aconitate  (cytosol)

346. Trans-aconitate methyltransferase, EC 2.1.1.144
   Trans-Aconitate + S-Adenosyl-L-methionine => E-3-carboxy-2-pentenedioate 6-methyl ester + S-Adenosyl-L-homocysteine  (cytosol)
   Genes: tam [PP_2545]

347. Acyl-carrier protein synthase, EC 2.7.8.7
   Apoprotein + CoA => Acyl carrier protein + H+ + Adenosine 3',5'-bisphosphate  (cytosol)
   Genes: PP_1183

348. 3',5'-bisphosphate nucleotidase, EC 3.1.3.7, 3.1.3.97
   H2O + Adenosine 3',5'-bisphosphate => AMP + Phosphate  (cytosol)
   Genes: cysQ [PP_0261]

349. Alginate C5 mannuronate epimerase
   Polymer 5 units of D mannuronate 1units acetylated <=> Alginate 1 units of acetylated D mannuronate and 4 units ofL guluronate  (periplasm)
   Genes: algG [PP_1283]

350. Alginate lyase
   4 H2O + Prealginate KT2440 beta 1 4 linked copolymers of beta D mannuronic acid 5 units => 5 D Mannuronate  (periplasm)
   Genes: algL [PP_1281]

351. Alginate lyase
   H2O + Prealginate KT2440 beta 1 4 linked copolymers of beta D mannuronic acid 5 units => Dimmer of D mannuronate + Trimmer of D mannuronate  (periplasm)
   Genes: algL [PP_1281]

352. Apolipoprotein N-acyltransferase (phosphatidylethanolamine, periplasm)
   Applipoprotein + Phosphatidylethanolamine (dihexadecanoyl, n-C16:0) => 2-Acyl-sn-glycero-3-phosphoethanolamine (n-C16:0) + Lipoprotein  (periplasm)
   Genes: lnt [PP_4790] and PP_5226

353. Apolipoprotein N acyltransferase  phosphatidylethanolamine  periplasm
   Applipoprotein + Phosphatidylethanolamine (dihexadec-9enoyl, n-C16:1) => 2-Acyl-sn-glycero-3-phosphoethanolamine (n-C16:1) + Lipoprotein acylated C161  (periplasm)
   Genes: lnt [PP_4790] and PP_5226

354. Apolipoprotein N acyltransferase  phosphatidylethanolamine  periplasm
   Applipoprotein + Phosphatidylethanolamine (dioctadecanoyl, n-C18:0) => 2-Acyl-sn-glycero-3-phosphoethanolamine (n-C18:0) + Lipoprotein acylated C180  (periplasm)
   Genes: lnt [PP_4790] and PP_5226

355. Apolipoprotein N acyltransferase  phosphatidylethanolamine  periplasm
   Applipoprotein + Phosphatidylethanolamine (dioctadec-11-enoyl, n-C18:1) => 2-Acyl-sn-glycero-3-phosphoethanolamine (n-C18:1) + Lipoprotein acylated C181  (periplasm)
   Genes: lnt [PP_4790] and PP_5226

356. Amidase, EC 3.5.1.4
   Acetamide + H2O => Acetate + Ammonium  (cytosol)
   Genes: ramA [PP_3846]

357. AMP nucleosidase, EC 3.2.2.4
   AMP + H2O => Adenine + Alpha-D-Ribose 5-phosphate  (cytosol)
   Genes: amn [PP_4779]

358. Phosphopentomutase, EC 5.4.2.7, 5.4.2.2
   Alpha-D-Ribose 1-phosphate <=> Alpha-D-Ribose 5-phosphate  (cytosol)
   Genes: cpsG [PP_1777] or algC [PP_5288]

359. Phosphoribosylpyrophosphate synthetase, EC 2.7.6.1
   ATP + Alpha-D-Ribose 5-phosphate <=> AMP + H+ + 5-Phospho-alpha-D-ribose 1-diphosphate  (cytosol)
   Genes: prs [PP_0722]

360. Ribose-5-phosphate isomerase, EC 5.3.1.6
   Alpha-D-Ribose 5-phosphate <=> D-Ribulose 5-phosphate  (cytosol)
   Genes: rpiA [PP_5150]

361. Arabinose-5-phosphate isomerase, EC 5.3.1.13
   D-Ribulose 5-phosphate <=> D-Arabinose 5-phosphate  (cytosol)
   Genes: kdsD [PP_0957] or PP_1806

362. Transketolase, EC 2.2.1.1
   Alpha-D-Ribose 5-phosphate + D-Xylulose 5-phosphate <=> Glyceraldehyde 3-phosphate + Sedoheptulose 7-phosphate  (cytosol)
   Genes: tktA [PP_4965]

363. Aminopeptidase  Ala His
   L alaninylhistidine + H2O => L-Alanine + L-Histidine  (cytosol)
   Genes: pepA [PP_0980] or pepN [PP_2017]

364. Aminopeptidase  Ala Leu
   L alaninylleucine + H2O => L-Alanine + L-Leucine  (cytosol)
   Genes: pepA [PP_0980] or pepN [PP_2017]

365. Aminopeptidase  Ala Thr
   L alaninylthreonine + H2O => L-Alanine + L-Threonine  (cytosol)
   Genes: pepA [PP_0980] or pepN [PP_2017]

366. Aminopeptidase  Ala Trp
   L alaninyltryptophan + H2O => L-Alanine + L-Tryptophan  (cytosol)
   Genes: pepA [PP_0980] or pepN [PP_2017]

367. Hydrolysis of glycylycine for uptake
   Glycylglycine + H2O => 2 Glycine  (cytosol)
   Genes: pepA [PP_0980] or pepN [PP_2017]

368. Aminopeptidase  Gly Gln
   L glycinylglutamine + H2O => L-Glutamine + Glycine  (cytosol)
   Genes: pepA [PP_0980] or pepN [PP_2017]

369. Glutamine-fructose-6-phosphate transaminase, EC 2.6.1.16
   D-Fructose 6-phosphate + L-Glutamine => D-Glucosamine 6-phosphate + L-Glutamate  (cytosol)
   Genes: glmS [PP_5409]

370. Hydrogenobyrinic acid a c diamide synthase  glutamine hydrolysing
   2 ATP + 2 L-Glutamine + H2O + Hydrogenobyrinate => 2 ADP + 2 L-Glutamate + 2 H+ + Hydrogenobyrinate a,c diamide + Diphosphate  (cytosol)
   Genes: cobB [PP_1673]

371. Adenosylcobyric acid synthase (glutamine-hydrolysing), EC 6.3.5.10
   Adenosyl cobyrinate diamide + 4 ATP + 4 L-Glutamine + 4 H2O => Adenosyl-cobyric acid + 4 ADP + 4 L-Glutamate + 4 H+ + 4 Phosphate  (cytosol)
   Genes: cobQ [PP_1677]

372. Aminopeptidase  Gly Glu
   L glycinylglutamate + H2O => L-Glutamate + Glycine  (cytosol)
   Genes: pepA [PP_0980] or pepN [PP_2017]

373. Aminopeptidase  Gly Met
   L Glycinylmethionine + H2O => Glycine + L-Methionine  (cytosol)
   Genes: pepA [PP_0980] or pepN [PP_2017]

374. Methionine racemase
   L-Methionine <=> D-Methionine  (cytosol)
   Genes: alr [PP_3722]

375. D Amino acid dehydrogenase  D met
   FAD + H2O + D-Methionine => 2-keto-4-methylthiobutyrate + FADH2 + Ammonium  (cytosol)
   Genes: dadA-II [PP_5270] or dadA-I [PP_4434] or dauA [PP_2246]

376. Methionine oxidation (spontaneous)
   Hydrogen peroxide + L-Methionine => H2O + L-Methionine Sulfoxide  (cytosol)
   Genes: PP_s0001

377. Methionine oxidation 2 (spontaneous)
   Hydrogen peroxide + L-Methionine => H2O + L-methionine-R-sulfoxide  (cytosol)
   Genes: PP_s0001

378. L-methionine-R-sulfoxide reductase, EC 1.8.4.14
   L-methionine-R-sulfoxide + Reduced thioredoxin => H2O + L-Methionine + Oxidized thioredoxin  (cytosol)
   Genes: ((msrA [PP_0336] or msrC [PP_1877]) and trxC [PP_5069]) or ((msrA [PP_0336] or msrC [PP_1877]) and trxA [PP_5215]) or ((msrA [PP_0336] or msrC [PP_1877]) and trx [PP_0510])

379. Hydrolysis of glycylphenylalanine, EC 3.4.11.2
   Glycylphenylalanine + H2O => Glycine + L-Phenylalanine  (cytosol)
   Genes: pepN [PP_2017] or pepA [PP_0980]

380. L Phenylalanine tetrahydrobiopterinoxygen oxidoreductase  Tetrahydromonapterin
   O2 + L-Phenylalanine + Tetrahydromonapterin => Dihydromonapterin + H2O + L-Tyrosine  (cytosol)
   Genes: phhA [PP_4490] and phhB [PP_4491]

381. Dihydromonapterin reductase
   Dihydromonapterin + H+ + NADPH => NADP+ + Tetrahydromonapterin  (cytosol)
   Genes: folM [PP_4632]

382. Dihydromonapterin reductase
   Dihydromonapterin + H+ + NADH => NAD+ + Tetrahydromonapterin  (cytosol)
   Genes: nfnB [PP_2432]

383. Dihydroneopterin epimerase
   Dihydroneopterin <=> Dihydromonapterin  (cytosol)
   Genes: folB [PP_0392]

384. Thiazole phosphate synthesis
   ATP + L-Cysteine + 1-deoxy-D-xylulose 5-phosphate + L-Tyrosine => 4-Hydroxy-benzyl alcohol + 4-Methyl-5-(2-phosphoethyl)-thiazole + L-Alanine + AMP + CO2 + H2O + H+ + Diphosphate  (cytosol)
   Genes: (iscS-I [PP_0842] or iscS-II [PP_2435]) and thiG [PP_5104] and thiI [PP_5045] and PP_5105

385. 4 hydroxy benzyl alcohol dehydrogenase
   4-Hydroxy-benzyl alcohol + NAD+ <=> 4-Hydroxybenzaldehyde + H+ + NADH  (cytosol)

386. Phenylalanine racemase
   L-Phenylalanine <=> D-phenylalanine  (cytosol)

387. D Amino acid dehydrogenase  phe D
   FAD + H2O + D-phenylalanine => FADH2 + Ammonium + Phenylpyruvate  (cytosol)
   Genes: dadA-II [PP_5270] or dadA-I [PP_4434] or dauA [PP_2246]

388. Aminopeptidase  Gly Ser
   L glycinylserine + H2O => Glycine + L-Serine  (cytosol)
   Genes: pepA [PP_0980] or pepN [PP_2017]

389. L-serine dehydrogenase, EC 1.1.1.276
   NADP+ + L-Serine <=> 2-Aminomalonate semialdehyde + H+ + NADPH  (cytosol)
   Genes: ydfG [PP_4862]

390. Aminoacetaldehyde CO2 ligase  spontaneous reaction
   2-Aminomalonate semialdehyde + H+ => Aminoacetaldehyde + CO2  (cytosol)
   Genes: PP_s0001

391. Aminoacetaldehyde oxidation
   Aminoacetaldehyde + H2O + NAD+ => Glycine + 2 H+ + NADH  (cytosol)

392. Phosphatidylserine syntase (n-C12:0), EC 2.7.8.8
   CDP-1,2-didodecanoylglycerol + L-Serine => CMP + H+ + Phosphatidylserine (didodecanoyl, n-C12:0)  (cytosol)
   Genes: PP_4677 or pssA [PP_3664]

393. Phosphatidylserine decarboxylase (n-C12:0), EC 4.1.1.65
   H+ + Phosphatidylserine (didodecanoyl, n-C12:0) => CO2 + Phosphatidylethanolamine (didodecanoyl, n-C12:0)  (cytosol)
   Genes: psd [PP_4908]

394. Phosphatidylserine syntase (n-C14:0)
   CDP-1,2-ditetradecanoylglycerol + L-Serine => CMP + H+ + Phosphatidylserine (ditetradecanoyl, n-C14:0)  (cytosol)
   Genes: pssA [PP_3664] or PP_4677

395. Phosphatidylserine decarboxylase (n-C14:0)
   H+ + Phosphatidylserine (ditetradecanoyl, n-C14:0) => CO2 + Phosphatidylethanolamine (ditetradecanoyl, n-C14:0)  (cytosol)
   Genes: psd [PP_4908]

396. Phosphatidylserine syntase (n-C14:1)
   CDP-1,2-ditetradec-7-enoylglycerol + L-Serine => CMP + H+ + Phosphatidylserine (ditetradec-7-enoyl, n-C14:1)  (cytosol)
   Genes: pssA [PP_3664] or PP_4677

397. Phosphatidylserine decarboxylase (n-C14:1)
   H+ + Phosphatidylserine (ditetradec-7-enoyl, n-C14:1) => CO2 + Phosphatidylethanolamine (ditetradec-7-enoyl, n-C14:1)  (cytosol)
   Genes: psd [PP_4908]

398. Phosphatidylserine syntase (n-C16:0), EC 2.7.8.8
   CDP-1,2-dihexadecanoylglycerol + L-Serine => CMP + H+ + Phosphatidylserine (dihexadecanoyl, n-C16:0)  (cytosol)
   Genes: PP_4677 or pssA [PP_3664]

399. Phosphatidylserine decarboxylase (n-C16:0), EC 4.1.1.65
   H+ + Phosphatidylserine (dihexadecanoyl, n-C16:0) => CO2 + Phosphatidylethanolamine (dihexadecanoyl, n-C16:0)  (cytosol)
   Genes: psd [PP_4908]

400. PE160 desaturase  pe C160  pe C161d9
   2 H+ + 2 NADPH + 2 O2 + Phosphatidylethanolamine (dihexadecanoyl, n-C16:0) => 4 H2O + 2 NADP+ + Phosphatidylethanolamine (dihexadec-9enoyl, n-C16:1)  (cytosol)
   Genes: desA [PP_0217]

401. Phosphatidylserine syntase (n-C18:0), EC 2.7.8.8
   CDP-1,2-dioctadecanoylglycerol + L-Serine => CMP + H+ + Phosphatidylserine (dioctadecanoyl, n-C18:0)  (cytosol)
   Genes: pssA [PP_3664] or PP_4677

402. Phosphatidylserine decarboxylase (n-C18:0), EC 4.1.1.65
   H+ + Phosphatidylserine (dioctadecanoyl, n-C18:0) => CO2 + Phosphatidylethanolamine (dioctadecanoyl, n-C18:0)  (cytosol)
   Genes: psd [PP_4908]

403. Seryl-tRNA synthetase (selenocystein), EC 6.1.1.11
   ATP + L-Serine + TRNA(SeCys) => AMP + Diphosphate + L-Seryl-tRNA(Sec)  (cytosol)
   Genes: serS [PP_4000]

404. Aminopeptidase  His Gly
   H2O + L histidinylglycine => Glycine + L-Histidine  (cytosol)
   Genes: pepA [PP_0980] or pepN [PP_2017]

405. Aminopeptidase  His His
   H2O + L histidinylhistidine => 2 L-Histidine  (cytosol)
   Genes: pepA [PP_0980] or pepN [PP_2017]

406. Hydrolysis of Leucylleucine in the small intestine for cellular uptake, EC 3.4.13
   H2O + Leucylleucine => 2 L-Leucine  (cytosol)
   Genes: pepA [PP_0980] or pepN [PP_2017]

407. Aminopeptidase (pro-gly)
   H2O + L-Prolinylglycine => Glycine + L-Proline  (cytosol)
   Genes: pepA [PP_0980] or pepN [PP_2017]

408. Ap4A synthetase, EC 2.7.7
   2 ATP + H+ => P1,P4-Bis(5'-adenosyl) tetraphosphate + Diphosphate  (cytosol)
   Genes: lysS [PP_1496] or paaK [PP_3279]

409. 5 aminopentanamide amidohydrolase
   5-Aminopentanamide + H2O + H+ => 5-Aminopentanoate + Ammonium  (cytosol)
   Genes: davA [PP_0382]

410. Adenosine 5'-phosphosulfate reductase;, EC 1.8.4.10
   Adenosine 5'-phosphosulfate + Reduced thioredoxin => AMP + 2 H+ + Sulfite + Oxidized thioredoxin  (cytosol)
   Genes: (cysH [PP_2328] and trx [PP_0510]) or (cysH [PP_2328] and trxC [PP_5069]) or (cysH [PP_2328] and trxA [PP_5215])

411. S-sulfo-L-cysteine sulfite lyase
   2 Reduced glutathione + S-Sulfo-L-cysteine <=> L-Cysteine + Oxidized glutathione + H+ + Sulfite  (cytosol)

412. Cysteine racemase
   L-Cysteine <=> D-Cysteine  (cytosol)
   Genes: alr [PP_3722]

413. ISC Cysteine desulfuration
   L-Cysteine + IscS sulfur acceptor protein => L-Alanine + IscS with bound sulfur  (cytosol)
   Genes: iscS-I [PP_0842] or iscS-II [PP_2435]

414. ISC [2Fe-2S] regeneration
   [2Fe-1S] desulfurated iron-sulfur cluster + IscS with bound sulfur + IscU scaffold protein => 4 H+ + IscS sulfur acceptor protein + IscU with bound [2Fe-2S] cluster  (cytosol)
   Genes: (iscS-I [PP_0842] or iscS-II [PP_2435]) and iscU [PP_0843]

415. ISC 2Fe 2S Synthesis II
   2 Ferredoxin oxided form 2Fe 2S + 2 Fe2+ + 2 IscS with bound sulfur + IscU with bound [2Fe-2S] cluster => 2 Ferredoxin oxided form 2Fe 2S + 4 H+ + 2 IscS sulfur acceptor protein + IscU with two bound [2Fe-2S] clusters  (cytosol)
   Genes: fdx [PP_0847] and iscA [PP_0844] and (iscS-I [PP_0842] or iscS-II [PP_2435]) and iscU [PP_0843]

416. Ferredoxin oxidoreductase
   2 Ferredoxin oxided form 2Fe 2S + H+ + NADP+ <=> 2 Ferredoxin oxided form 2Fe 2S + NADPH  (cytosol)
   Genes: fdx [PP_0847] and fpr-II [PP_4646]

417. Ferredoxin oxidoreductase
   2 Ferredoxin oxided form 2Fe 2S + H+ + NAD+ <=> 2 Ferredoxin oxided form 2Fe 2S + NADH  (cytosol)
   Genes: fdx [PP_0847] and fpr-II [PP_4646]

418. ISC 4Fe 4S Reduction
   2 Ferredoxin oxided form 2Fe 2S + 4 H+ + IscU with two bound [2Fe-2S] clusters => 2 Ferredoxin oxided form 2Fe 2S + IscU with bound [4Fe-4S] cluster  (cytosol)
   Genes: fdx [PP_0847] and iscU [PP_0843]

419. ISC [4Fe-4S] Transfer
   4 H+ + IscU with bound [4Fe-4S] cluster => [4Fe-4S] iron-sulfur cluster + IscU scaffold protein  (cytosol)
   Genes: iscA [PP_0844] and iscU [PP_0843]

420. Lipoate synthase
   [4Fe-4S] iron-sulfur cluster + 2 S-Adenosyl-L-methionine + H+ + NAD+ + Octanoate (protein bound) => [2Fe-2S] iron-sulfur cluster + 2 5'-Deoxyadenosine + 2 Fe2+ + Lipoate (protein bound) + 2 L-Methionine + NADH  (cytosol)
   Genes: lipA [PP_4800]

421. Biotin synthase
   [2Fe-2S] iron-sulfur cluster + S-Adenosyl-L-methionine + Dethiobiotin => [2Fe-1S] desulfurated iron-sulfur cluster + Biotin + 5'-Deoxyadenosine + H+ + L-Methionine  (cytosol)
   Genes: bioB [PP_0362]

422. Biotin acetyl CoA carboxylase ligase, EC 6.3.4.10, 6.2.1.11, 6.3.4.15, 6.3.4.11, 6.3.4.9
   ATP + Biotin + H+ => Biotinyl 5 AMP + Diphosphate  (cytosol)
   Genes: birA [PP_0437]

423. 5'-deoxyadenosine nuclosidase
   5'-Deoxyadenosine + H2O => 5'-deoxyribose + Adenine  (cytosol)

424. ISC 2Fe 2S Synthesis
   2 Ferredoxin oxided form 2Fe 2S + 2 Fe2+ + 2 IscS with bound sulfur + IscU scaffold protein => 2 Ferredoxin oxided form 2Fe 2S + 4 H+ + 2 IscS sulfur acceptor protein + IscU with bound [2Fe-2S] cluster  (cytosol)
   Genes: fdx [PP_0847] and iscA [PP_0844] and (iscS-I [PP_0842] or iscS-II [PP_2435]) and iscU [PP_0843]

425. ISC [2Fe-2S] Transfer
   4 H+ + IscU with bound [2Fe-2S] cluster => [2Fe-2S] iron-sulfur cluster + IscU scaffold protein  (cytosol)
   Genes: iscA [PP_0844] and iscU [PP_0843]

426. MoaD sulfuration (nadh, assumed)
   IscS with bound sulfur + MoaD Protein with bound AMP + NADH => AMP + IscS sulfur acceptor protein + MoaD Protein with thiocarboxylate + NAD+  (cytosol)
   Genes: (iscS-I [PP_0842] or iscS-II [PP_2435]) and moaD [PP_1293]

427. Molybdopterin synthase
   Cyclic pyranopterin monophosphate + Copper + 2 MoaD Protein with thiocarboxylate => 5 H+ + 2 MoaD Protein with carboxylate + Molybdopterin  (cytosol)
   Genes: moaD [PP_1293] and moaE [PP_1294]

428. Molybdopterin synthase sulfurylase
   ATP + H+ + MoaD Protein with carboxylate => MoaD Protein with bound AMP + Diphosphate  (cytosol)
   Genes: moeB [PP_0735]

429. Molybdopterin adenylyltransferase, EC 2.7.7.75
   ATP + H+ + Molybdopterin => Adenylated molybdopterin + Diphosphate  (cytosol)
   Genes: moaB-I [PP_2122] or moaB-II [PP_4600]

430. Molybdenum cofactor synthase
   2 H+ + Molybdate + Adenylated molybdopterin => AMP + Copper + H2O + Molybdenum cofactor  (cytosol)
   Genes: moeA [PP_2123]

431. Molybdopterin guanine dinucleotide synthase
   GTP + H+ + Molybdenum cofactor => Molybdopterin guanine dinucleotide + Diphosphate  (cytosol)
   Genes: mobA [PP_3457]

432. Bis-molybdenum cofactor synthase
   Molybdenum cofactor + Adenylated molybdopterin => AMP + Bis-molybdenum cofactor + Copper  (cytosol)
   Genes: moeA [PP_2123]

433. Bis-molybdopterin guanine dinucleotide synthase (single GDP)
   Bis-molybdenum cofactor + GTP + H+ => Bis-molybdopterin mono-guanine dinucleotide + Diphosphate  (cytosol)
   Genes: mobA [PP_3457]

434. Bis-molybdopterin guanine dinucleotide synthase
   Bis-molybdopterin mono-guanine dinucleotide + GTP + H+ => Bis-molybdopterin guanine dinucleotide + Diphosphate  (cytosol)
   Genes: mobA [PP_3457]

435. Tungsten pterin cofactor synthase
   2 H+ + Adenylated molybdopterin + Tungstate => AMP + Copper + H2O + Tungsten binding cofactor  (cytosol)
   Genes: moeA [PP_2123]

436. Tungsten bispterin cofactor synthase
   Adenylated molybdopterin + Tungsten binding cofactor => AMP + Tungsten bispterin cofactor + Copper  (cytosol)
   Genes: moeA [PP_2123]

437. Tungsten bispterin guanine dinucleotide synthase (single GDP)
   Tungsten bispterin cofactor + GTP + H+ => Tungsten bispterin cofactor mono-guanine dinucleotide + Diphosphate  (cytosol)
   Genes: mobA [PP_3457]

438. Tungsten bispterin guanine dinucleotide synthase
   Tungsten bispterin cofactor mono-guanine dinucleotide + GTP + H+ => Tungsten bispterin cofactor guanine dinucleotide + Diphosphate  (cytosol)
   Genes: mobA [PP_3457]

439. SUF Cysteine desulfuration
   L-Cysteine + SufSE sulfur acceptor complex => L-Alanine + SufSE with bound sulfur  (cytosol)
   Genes: csdA [PP_1529] and PP_1528

440. Aerobactin reductase
   2 Aerobactin + FADH2 => 2 Aerobactin minus Fe3 + FAD + 2 Fe2+ + 2 H+  (cytosol)

441. Aerobactin reductase
   2 Aerobactin + Reduced FMN => 2 Aerobactin minus Fe3 + 2 Fe2+ + FMN + 2 H+  (cytosol)

442. Aerobactin Fe-loading reaction (spontaneous)
   Aerobactin minus Fe3 + Iron (Fe3+) => Aerobactin  (extracellular space)
   Genes: PP_s0001

443. Enoyl CoA hydratasealdolase
   Caffeoyl-CoA + H2O => 3,4-dihydroxybenzaldehyde + Acetyl-CoA  (cytosol)
   Genes: PP_3358

444. Vanillin NAD oxidoreductase  34dhbald
   3,4-dihydroxybenzaldehyde + H2O + NAD+ => 3,4-Dihydroxybenzoate + 2 H+ + NADH  (cytosol)
   Genes: vdh [PP_3357]

445. Catalase  periplasm
   2 Hydrogen peroxide => 2 H2O + O2  (periplasm)
   Genes: katA [PP_0481] or PP_2887

446. Cobinamide adenyltransferase, EC 2.5.1.17
   ATP + Cobinamide + H+ <=> Adenosyl cobinamide + Inorganic triphosphate  (cytosol)
   Genes: cobO [PP_1672]

447. Inorganic triphosphatase, EC 3.6.1.25
   H2O + Inorganic triphosphate => H+ + Phosphate + Diphosphate  (cytosol)
   Genes: ppx [PP_5216]

448. Polyphosphate kinase
   ATP + Diphosphate <=> ADP + Inorganic triphosphate  (cytosol)
   Genes: ppk [PP_5217]

449. Polyphosphate kinase  PolyP synthesis
   47 ATP + Inorganic triphosphate <=> 47 ADP + Polyphosphate 50  (cytosol)
   Genes: ppk [PP_5217]

450. Polyphosphate utilization  GDP dependent
   47 GDP + Polyphosphate 50 => 47 GTP + Inorganic triphosphate  (cytosol)
   Genes: ppk [PP_5217]

451. N-carbamoylputrescine amidohydrolase
   N-Carbamoylputrescine + 2 H2O + 2 H+ => Bicarbonate + Ammonium + Putrescine  (cytosol)
   Genes: aphA [PP_5340]

452. Carboxylic acid dissociation
   H+ + Bicarbonate <=> Carbonic acid  (cytosol)
   Genes: PP_s0001

453. Carboxylic acid dissociation
   CO2 + H2O <=> Carbonic acid  (cytosol)
   Genes: cynT [PP_0100]

454. Endo 1 4 D glucanase cellolose
   Cellulose (n=4 repeating units) + H2O => 2 Cellobiose  (periplasm)
   Genes: bcsZ [PP_2637]

455. Beta glucosidase  periplasmic
   Cellobiose + H2O => 2 D-Glucose  (periplasm)
   Genes: bglX [PP_1403]

456. CHOLINE-SULFATASE-RXN, EC 3.1.6.6
   Choline sulfate + H2O => Choline + H+ + Sulfate  (cytosol)
   Genes: betC [PP_0077]

457. Creatinase
   Creatine cytosol + H2O => Sarcosine + Urea  (cytosol)
   Genes: creA [PP_3667]

458. Carnitine 3 dehydrogenase
   L-Carnitine + NAD+ => 3 dehydrocarnitine + H+ + NADH  (cytosol)
   Genes: lcdH [PP_0302]

459. Chromate reductase
   Chromate + 2 H+ + 2 NADH + 2 O2 => Chromite + 2 Hydrogen peroxide + 2 NAD+ + Superoxide anion  (cytosol)
   Genes: chrR [PP_4138]

460. Superoxide dismutase, EC 1.15.1.1
   2 H+ + 2 Superoxide anion => Hydrogen peroxide + O2  (cytosol)
   Genes: sodB [PP_0915] or sodA [PP_0946]

461. Chromate reductase
   Chromate + 2 H+ + 2 NADPH + 2 O2 => Chromite + 2 Hydrogen peroxide + 2 NADP+ + Superoxide anion  (cytosol)
   Genes: chrR [PP_4138]

462. Creatinine iminohydrolase
   Creatinine + H2O + H+ => N Methylhydantoin + Ammonium  (cytosol)
   Genes: codA [PP_3189]

463. N methylhydantoinase  ATP hydrolysing
   ATP + 2 H2O + N Methylhydantoin => N Carbamoylsarcosine + ADP + 2 H+ + Phosphate  (cytosol)
   Genes: oplA [PP_3515] and oplB [PP_3514]

464. N carbamoylsarcosine amidohydrolase
   N Carbamoylsarcosine + H2O + 2 H+ => CO2 + Ammonium + Sarcosine  (cytosol)
   Genes: nicF [PP_3941]

465. Cob(II)yrinic acid a,c-diamide reductase
   2 Cob(II)yrinate a,c diamide + NADH => 2 Cob(I)yrinate a,c diamide + H+ + NAD+  (cytosol)
   Genes: bluB [PP_1674]

466. Cob(I)yrinic acid a,c-diamide adenosyltransferase, EC 2.5.1.17
   ATP + Cob(I)yrinate a,c diamide + H+ => Adenosyl cobyrinate diamide + Inorganic triphosphate  (cytosol)
   Genes: cobO [PP_1672]